Target: FNIP2
Organism: Homo sapiens
Identifier: Q9P278
Protein name: Folliculin-interacting protein 2

Regulation collected from pathway and interaction resources:
1. FOXP3 (Forkhead box protein P3) regulates transcription of FNIP2 [HTRIdb; PMID 20554955]
2. TFE3 (Transcription factor E3) induces transcription of FNIP2 [GOA; PMID 21209915]
3. Binding partners, no direction known: FLCN [HINT, IntAct, KEGG; PMID 18403135, 31672913, 31704029, 36103527]

Intercellular roles and location: intracellular